Enzyme: albendazole monooxygenase (hydroxylating)
EC 1.14.14.74
Class: Oxidoreductases > Acting on paired donors, with incorporation or reduction of molecular oxygen > With reduced flavin or flavoprotein as one donor, and incorporation of one atom of oxygen into the other donor
Systematic name: albendazole,[reduced NADPH---hemoprotein reductase]:oxygen oxidoreductase (hydroxylating)
Also called: CYP2J2 (gene name)

[Reaction]
albendazole + [reduced NADPH---hemoprotein reductase] + O2 = hydroxyalbendazole + [oxidized NADPH---hemoprotein reductase] + H2O

[Reactions in KEGG]
Albendazole + [Reduced NADPH---hemoprotein reductase] + Oxygen <=> Hydroxyalbendazole + [Oxidized NADPH---hemoprotein reductase] + H2O (R12070)

[Substrates]
albendazole; [reduced NADPH---hemoprotein reductase]; O2

[Products]
hydroxyalbendazole; [oxidized NADPH---hemoprotein reductase]; H2O

[Comment]
CYP2J2 is a microsomal cytochrome P-450 monooxygenase that catalyses the hydroxylation of the terminal carbon of the propylsulfanyl chain in albendazole, a broad-spectrum anthelmintic used against gastrointestinal nematodes and the larval stages of cestodes. cf. EC 1.14.14.73, albendazole monooxygenase (sulfoxide-forming).

[Orthologs]
cytochrome P450 family 2 subfamily J (CYP2J, K07418): human CYP2J2

[History]
EC 1.14.14.74 created 2018

[References]
Wu Z et al. CYP2J2 and CYP2C19 are the major enzymes responsible for metabolism of albendazole and fenbendazole in human liver microsomes and recombinant P450 assay systems. Antimicrob Agents Chemother 57:5448-56 (2013) PMID:23959307
